The Fluorinated Sugar-Tripeptide (FSTP) Family (TC 1.D.80)
==========================================================

Transporter Classification Database family. Class 1: Channels/Pores; subclass 1.D: Non-Ribosomally Synthesized Channels.

The Fluorinated Sugar-Tripeptide (FSTP) Family Acyclic αγα-tripeptides derived from fluorinated-furanoid sugar amino acid frameworks act as reverse-turn inducers with a U-shaped conformation, whereas the corresponding nonfluorinated αγα-tripeptides show random peptide conformations (Burade et al. 2017). NMR studies showed that the presence of bifurcated weak intramolecular hydrogen bonding (F···HN) and N+···Fδ- charge-dipole attraction compel the amide carbonyl groups to orient antiperiplanar to the C-F bond, thus, demonstrating the role of the fluorine substituent in stabilizing the U-shaped conformation. A pentameric self-assembly has been demonstrated, and these show fibers that form nanorods. The antiparallel self-assembled pore of the fluorinated tripeptides promote selective anion-transport activity.The order of anion selectivity was: SCN- > Cl- > NO3- > AcO- > F- (Burade et al. 2017).